# Levocabastine Drug Metabolism Action Pathway (PW145195)

Organism: Homo sapiens
Category: Drug Action

## Compounds and other labels in the diagram
Levocabastine